Heme A biosynthesis in Rhizobium meliloti (strain 1021) (Ensifer meliloti) (Sinorhizobium meliloti)

Class: Porphyrin-containing compound metabolism

Sub-pathway: heme A from heme O
Step 1 of 1: Heme A synthase, gene ctaA (R01239), UniProt Q92QR8, EC 1.17.99.9
  Fe(II)-heme o + 2 A + H2O => Fe(II)-heme a + 2 AH2 [RHEA:63388]
  Cofactors: heme b
  Location: Cell membrane; Multi-pass membrane protein
  Evidence for the pathway: by sequence model
